Target: FOXD2
Organism: Homo sapiens
Identifier: O60548
Protein name: Forkhead box protein D2

Regulation collected from pathway and interaction resources:
1. PAX6 (Paired box protein Pax-6) activates FOXD2 [SPIKE; PMID 12223410]

Intercellular roles and location: intracellular